Kinetic measurements of one enzymatic reaction
Nautilus pompilius: D-octopine dehydrogenase (EC 1.5.1.11). Source: Octopine as an end product of anaerobic glycolysis in the chambered nautilus (PMID 831256).
  - reverse direction; tissue muscle; rate law Michaelis-Menten; pH 7, 25 °C; Km(Pyruvate) 0.0013 M, concentration(NADH) 0.0002 M, concentration(L-Arginine) 0.0015 M
  - reverse direction; tissue muscle; rate law Michaelis-Menten; pH 7, 25 °C; concentration(NADH) 0.0002 M, concentration(L-Arginine) 0.006 M, Km(Pyruvate) 0.0007 M
  - reverse direction; tissue muscle; rate law Michaelis-Menten; pH 7, 25 °C; concentration(NADH) 0.0002 M, Km(Pyruvate) 0.0003 M, concentration(L-Arginine) 0.03 M
  - reverse direction; tissue muscle; rate law Michaelis-Menten; pH 7, 25 °C; concentration(NADH) 0.0002 M, Km(L-Arginine) 0.0077 M, concentration(Pyruvate) 0.00045 M
  - reverse direction; tissue muscle; rate law Michaelis-Menten; pH 7, 25 °C; Km(L-Arginine) 0.0053 M, concentration(Pyruvate) 0.0009 M, concentration(NADH) 0.0002 M
  - reverse direction; tissue muscle; rate law Michaelis-Menten; pH 7, 25 °C; concentration(Pyruvate) 0.003 M, concentration(NADH) 0.0002 M, Km(L-Arginine) 0.0037 M

Reaction: NAD+ + H2O + N2-(1-Carboxyethyl)-L-arginine <-> Pyruvate + NADH + H+ + L-Arginine (SABIO-RK)
Pathways: Arginine and proline metabolism; Metabolic pathways
KEGG Reaction: R00562
MetaNetX Reaction: MNXR106584
Rhea Reaction: 16285
MetaCyc Reaction: 1.5.1.11-RXN